Curated chemical-gene interactions, Comparative Toxicogenomics Database
Organism: organism not stated

The compound results in increased activity of protein:
- AR (PMID 20488240)

Interactions in context:
- the compound inhibits the reaction [Dihydrotestosterone results in increased activity of AR protein] (PMID 20488240)

Compound: pentabrominated diphenyl ether 100 (MeSH C517827)
